Organism: Mus musculus
Source: TRRUST v2
Content: regulatory links found by sentence-based text mining and checked by hand

Activated targets (1):
- Il17a (interleukin 17A): PMID 21061434

Targets, direction not stated (3):
- Pitx2 (paired-like homeodomain transcription factor 2): PMID 20122913
- Cnr1 (cannabinoid receptor 1): PMID 20410309
- Cyp26a1 (cytochrome P450, family 26, subfamily a, polypeptide 1): PMID 9442090

Transcription factor: Rarg (retinoic acid receptor, gamma)
